CRLF2-Il7R-TSLP complex
Homo sapiens, CORUM

TSLP is a central orchestrator of type 2 helper T cell (Th2) responses that initiate allergy and inflammation. The assembly of the ternary complex is stepwise, as TSLP does not interact appreciably with Il7R until after it has bound TSLPR.

Synonyms: Il7R-TSLP-TSLPR complex
Functions: inflammatory response; cell surface receptor signaling pathway via JAK-STAT
Disease: Formation of the ternary complex activates JAK1/2, which, through downstream pathways , induces the expression of Th2 cytokines including IL-4, IL-5, IL-9, and IL-13.
Drugs: Thymic stromal lymphopoietin (TSLP) is overexpressed in the airways of severe asthmatics and is an upstream cytokine that orchestrates inflammatory responses in asthma. TSLP exerts its effects by forming the heterotrimeric CRLF2-Il7R-TSLP complex (PMID: 31549891). Tezepelumab is a human monoclonal antibody that binds to TSLP, thus inhibiting its interaction with TSLP receptor complex.
Cell line: HEK293 cells
Purification: x-ray crystallography
Reference: PMID 28368013

Subunits (3):
- CRLF2 (cytokine receptor like factor 2): Cytokine receptor-like factor 2
- TSLP (thymic stromal lymphopoietin): Thymic stromal lymphopoietin
- IL7R (interleukin 7 receptor): Interleukin-7 receptor subunit alpha
